One lipid class (a kind of Sphingomyelin), from SwissLipids.
SMILES: CCCCCCCCCCCCCCC\C=C\[C@@H](O)[C@H](COP([O-])(=O)OCC[N+](C)(C)C)NC([*])=O

Name of this entry: Sphingomyelin (d20:1(4E)).